MNXR103640: RE2250

Reaction: 13,14-epoxy-retinol (MNXM164058) = 14-hydroxy-4,14-retro-retinol (MNXM165537)
Mass and charge balanced.
Compounds:
- 13,14-epoxy-retinol (MNXM164058; biggM:CE5932), C20H30O2, charge 0, SMILES CC(=C/C=C/C1(C)OC1CO)/C=C/C1=C(C)CCCC1(C)C
- 14-hydroxy-4,14-retro-retinol (MNXM165537; biggM:CE5013), C20H30O2, charge 0, SMILES CC1=CCCC(C)(C)/C1=C\C=C(C)\C=C\C=C(/C)C(O)CO

The same reaction in each source database:
- BiGG RE2250C (RE2250): 14-hydroxy-4,14-retro-retinol = 13,14-epoxy-retinol
- VMH RE2250C: 13,14-epoxy-retinol => 14-hydroxy-4,14-retro-retinol
